Organism: Homo sapiens
Assembly: Heteropentamer

Components:
GABRB3 (Gamma-aminobutyric acid receptor subunit beta-3, UniProt P28472), 2 copies
GABRA3 (Gamma-aminobutyric acid receptor subunit alpha-3, UniProt P34903), 2 copies
GABRQ (Gamma-aminobutyric acid receptor subunit theta, UniProt Q9UN88), 1 copy

Ligands: Gamma-aminobutyric acid (CHEBI:16865); Benzodiazepines (CHEBI:22720); ineffective without the presence of GABA
Disease: Implicated in a variety of neurological and neuropsychiatric disorders resulting from the dysregulation of GABAergic synapses, including epilepsy, eating disorders, autism and bipolar disorders.
Rhea reactions: RHEA:29823
ChEMBL targets: CHEMBL3885575
Evidence: biological system reconstruction evidence based on inference from background scientific knowledge used in manual assertion (ECO:0005547)
References: PMID 34417930, PMID 35005623

Complex: GABA-A receptor, alpha3-beta3-theta
Complex Portal accession: CPX-8573
Also called: Gamma-aminobutyric acid (GABA-A) receptor; GABA-A alpha3/beta3/theta receptor; GABRA3/GABRB3/GABRQ receptor; GABA-A (a3-b3-q) receptor

Ligand-gated chloride channel which acts as the main driver of fast inhibitory neurotransmission in the nervous system. GABA (CHEBI:16865), the major inhibitory neurotransmitter in the vertebrate brain, mediates neuronal inhibition by binding to the GABA/benzodiazepine receptor and opening a chloride ion-selective pore. GABA-A receptors assemble in specific combinations of receptor subunits from a pool of nineteen in a cell-type specific manner, giving rise to receptors with distinct distributions and functions in both physiological and disease states. Their many allosteric sites, which bind compounds with anticonvulsant, anti-anxiety, analgesic, sedative and anaesthetic properties make GABA-A receptors attractive drug targets.

Properties: Most GABAA receptors contain one type of alpha and beta subunit, and a single gamma polypeptide in a ratio of 2:2:1; GABA-A receptor, alpha-3/beta-3/theta (a3b3q) assembly is thought to contain 2 x a3, 2 x b3 and 1 x q subunits, arranged around a central chloride ion channel in a symmetrical fashion. Neurotransmitter binding site is typically at the extracellular interface between two neighboring subunits, where the principal face (+) is made up of three loops (A, B, and C), and the complementary face (-) of three beta-strands and one loop (D, E, F, or G). Binding sites for GABA and benzodiazepine are thought to be at the b3+/a3- and a3+/q- at the principal and complementary interfaces, respectively. Receptor components comprise an extracellular domain (ECD) rich in beta-sheets, a transmembrane domain (TMD) consisting of four alpha helices, and two intracellular, unstructured loops; a short M1–2 and a longer M3–4 loop, connecting the alpha-helices. The ECDs harbor the sites for the natural agonist GABA and drugs, such as benzodiazepines, while the TMD hosts the binding site for allosteric modulators such as endogenous neurosteroids.

Gene Ontology: GABA-A receptor complex (GO:1902711); benzodiazepine receptor activity (GO:0008503); chloride channel activity (GO:0005254); GABA-A receptor activity (GO:0004890); gamma-aminobutyric acid signaling pathway (GO:0007214)